Organism: Francisella tularensis subsp. tularensis (strain FSC 198)

Sub-pathway: sulfite from sulfate
Step 1 of 3: Sulfate adenylyltransferase subunit 1, gene cysN (FTF1050c), UniProt Q14HG2, EC 2.7.7.4
  sulfate + ATP + H(+) = adenosine 5'-phosphosulfate + diphosphate [RHEA:18133]
  Function: With CysD forms the ATP sulfurylase (ATPS) that catalyzes the adenylation of sulfate producing adenosine 5'-phosphosulfate (APS) and diphosphate, the first enzymatic step in sulfur assimilation pathway. APS synthesis involves the formation of a high-energy phosphoric-sulfuric acid anhydride bond driven by GTP hydrolysis by CysN coupled to ATP hydrolysis by CysD.
  Evidence for the pathway: by sequence model

Pathway: hydrogen sulfide biosynthesis (sulfur metabolism) in Francisella tularensis subsp. tularensis (strain FSC 198).
